MNXR186784: reaction in the MetaNetX namespace

Reaction: dimethylarsinous acid + Acceptor + H2O = a reduced two electron carrier + dimethylarsinate
Not balanced or not checked.
Compounds:
- dimethylarsinous acid (MNXM17303; chebi:23808), C2H7AsO, charge 0, SMILES C[As](C)O
- Acceptor (MNXM8975; keggC:C00028)
- H2O (WATER; mnx:WATER), H2O, charge 0, SMILES [H]O[H]
- a reduced two electron carrier (MNXM36; metacycM:Donor-H2), H4*, charge 0, SMILES [H][*]([H])([H])[H]
- dimethylarsinate (MNXM3979; chebi:16223), C2H6AsO2, charge -1, SMILES C[As](C)(=O)[O-]

The same reaction in each source database:
- ModelSEED rxn46284: H+ + Cacodylate + Donor-H2 = H2O + Acceptor + DMAIII
